alpha-D-Man-(1->2)-alpha-D-Man-(1->2)-alpha-D-Man-(1->3)-[alpha-D-Man-(1->2)-alpha-D-Man-(1->3)-[alpha-D-Man-(1->2)-alpha-D-Man-(1->6)]-alpha-D-Man-(1->6)]-beta-D-Man-(1->4)-beta-D-GlcNAc-(1->4)-alpha-D-GlcNAc-diphosphodolichol (cpd43366) in ModelSEED biochemistry

Formed in:
- Dolichyl beta-D-mannosyl phosphate + alpha-D-Man-(1->2)-alpha-D-Man-(1->2)-alpha-D-Man-(1->3)-[alpha-D-Man-(1->2)-alpha-D-Man-(1->3)-[alpha-D-Man-(1->6)]-alpha-D-Man-(1->6)]-beta-D-Man-(1->4)-beta-D-GlcNAc-(1->4)-alpha-D-GlcNAc-diphosphodolichol <=> H+ + Dolichyl phosphate + alpha-D-Man-(1->2)-alpha-D-Man-(1->2)-alpha-D-Man-(1->3)-[alpha-D-Man-(1->2)-alpha-D-Man-(1->3)-[alpha-D-Man-(1->2)-alpha-D-Man-(1->6)]-alpha-D-Man-(1->6)]-beta-D-Man-(1->4)-beta-D-GlcNAc-(1->4)-alpha-D-GlcNAc-diphosphodolichol (rxn49888)
Consumed in:
- Dolichyl beta-D-glucosyl phosphate + alpha-D-Man-(1->2)-alpha-D-Man-(1->2)-alpha-D-Man-(1->3)-[alpha-D-Man-(1->2)-alpha-D-Man-(1->3)-[alpha-D-Man-(1->2)-alpha-D-Man-(1->6)]-alpha-D-Man-(1->6)]-beta-D-Man-(1->4)-beta-D-GlcNAc-(1->4)-alpha-D-GlcNAc-diphosphodolichol <=> H+ + Dolichyl phosphate + alpha-D-Glc-(1->3)-alpha-D-Man-(1->2)-alpha-D-Man-(1->2)-alpha-D-Man-(1->3)-[alpha-D-Man-(1->2)-alpha-D-Man-(1->3)-[alpha-D-Man-(1->2)-alpha-D-Man-(1->6)]-alpha-D-Man-(1->6)]-beta-D-Man-(1->4)-beta-D-GlcNAc-(1->4)-alpha-D-GlcNAc-diphosphodolichol (rxn49972)